Relations of Homo sapiens GRPR in Comparative Toxicogenomics Database, through Pathway Commons
Pathway Commons computed the links between genes from records about chemicals. Many just mean that two genes share a chemical or a treatment in the cited papers.

GRPR has its expression controlled by PPARA [PMID 19710929].
GRPR is affected by Aminocaproic Acid [PMID 24508213]; Copper [PMID 24508213]; N(alpha)-methyl-L-tryptophan [PMID 31054353]; U50488 [PMID 29669290]; aflatoxin B1 [PMID 27153756]; androgen [PMID 17204703]; benzo[a]pyrene [PMID 27901495, 30157460]; cytarabine [PMID 21198554]; methylmercury chloride [PMID 28001369]; phorbol 13-acetate 12-myristate [PMID 29669290]; pirinixic acid [PMID 19710929]; silicon dioxide [PMID 25895662]; sodium arsenite [PMID 28589171]; sunitinib [PMID 31533062]; temozolomide [PMID 31758290]; valproic acid [PMID 28001369].